trans-2-C141-CoA (cpd16833) in ModelSEED biochemistry

Formed in:
- O2 + tetradecanoyl-9-ene-CoA <=> H2O2 + trans-2-C141-CoA (rxn13059)
Consumed in:
- NADPH + H+ + trans-2-C141-CoA <=> NADP + trans-3-C14-CoA (rxn13089)